Enzyme: gamma-glutamyl hercynylcysteine S-oxide synthase
EC 1.14.99.50
Class: Oxidoreductases > Acting on paired donors, with incorporation or reduction of molecular oxygen > Miscellaneous
Systematic name: hercynine,gamma-L-glutamyl-L-cysteine:oxygen oxidoreductase [gamma-L-glutamyl-S-(hercyn-2-yl)-L-cysteine S-oxide-forming]
Also called: EgtB

Reaction
* hercynine + gamma-L-glutamyl-L-cysteine + O2 = gamma-L-glutamyl-S-(hercyn-2-yl)-L-cysteine S-oxide + H2O

Reactions in KEGG
* Hercynine + gamma-L-Glutamyl-L-cysteine + Oxygen <=> gamma-L-Glutamyl-S-(hercyn-2-yl)-L-cysteine S-oxide + H2O (R11013)

Substrates
* hercynine; gamma-L-glutamyl-L-cysteine; O2

Products
* gamma-L-glutamyl-S-(hercyn-2-yl)-L-cysteine S-oxide; H2O

Pathways
* Histidine metabolism (map00340)
* Metabolic pathways (map01100)

Comment
* Requires Fe2+ for activity. The enzyme, found in bacteria, is specific for both hercynine and gamma-L-glutamyl-L-cysteine. It is part of the biosynthesis pathway of ergothioneine.

Orthologs
* gamma-glutamyl hercynylcysteine S-oxide synthase (egtB, K18912)

History
* EC 1.14.99.50 created 2015

References
* Seebeck FP. In vitro reconstitution of Mycobacterial ergothioneine biosynthesis. J Am Chem Soc 132:6632-3 (2010) PMID:20420449
* Pluskal T et al. Genetic and metabolomic dissection of the ergothioneine and selenoneine biosynthetic pathway in the fission yeast, S. pombe, and construction of an overproduction system. PLoS One 9:e97774 (2014) PMID:24828577
